MNXR156222: CDP-ethanolamine: diacylglycerol ethanolamine phosphotransferase (16:1(9Z)/20:5(5Z,8Z,11Z,14Z,17Z))

Reaction: 1,2-Diacyl-sn-glycerol(16:1(9Z)/20:5(5Z,8Z,11Z,14Z,17Z)) + CDP-ethanolamine = Phosphatidylethanolamine(16:1(9Z)/20:5(5Z,8Z,11Z,14Z,17Z)) + CMP
Not balanced or not checked.
Compounds:
- 1,2-Diacyl-sn-glycerol(16:1(9Z)/20:5(5Z,8Z,11Z,14Z,17Z)) (MNXM1091529; biggM:12dgr1619Z205n3)
- CDP-ethanolamine (MNXM1103456; chebi:57876), C11H19N4O11P2, charge -1, SMILES NC1=NC(=O)N([C@@H]2O[C@H](COP(=O)([O-])OP(=O)([O-])OCC[NH3+])[C@@H](O)[C@H]2O)C=C1
- Phosphatidylethanolamine(16:1(9Z)/20:5(5Z,8Z,11Z,14Z,17Z)) (MNXM1093863; biggM:pe1619Z205n3)
- CMP (MNXM1103302; chebi:60377), C9H12N3O8P, charge -2, SMILES NC1=NC(=O)N([C@@H]2O[C@H](COP(=O)([O-])[O-])[C@@H](O)[C@H]2O)C=C1

The same reaction in each source database:
- BiGG ETHAPT_HDE_EPA_c (CDP-ethanolamine: diacylglycerol ethanolamine phosphotransferase (16:1(9Z)/20:5(5Z,8Z,11Z,14Z,17Z))): CMP C9H12N3O8P + H+ + Phosphatidylethanolamine(16:1(9Z)/20:5(5Z,8Z,11Z,14Z,17Z)) = CDPethanolamine C11H19N4O11P2 + 1,2-Diacyl-sn-glycerol(16:1(9Z)/20:5(5Z,8Z,11Z,14Z,17Z))
